# 5beta-dihydrotestosterone:NADP+ 4,5-oxidoreductase
KEGG reaction R02498

Equation:
5beta-Dihydrotestosterone + NADP+ <=> Testosterone + NADPH + H+

Compounds:
* NADPH (C00005, C21H30N7O17P3)
* NADP+ (C00006, C21H29N7O17P3)
* H+ (C00080, H)
* Testosterone (C00535, C19H28O2)
* 5beta-Dihydrotestosterone (C05293, C19H30O2)

Substrate-product pairs:
* NADPH / NADP+ (RC00001)
* Testosterone / 5beta-Dihydrotestosterone (RC00145)

Pathways:
* Steroid hormone biosynthesis (map00140)

Enzymes:
* Delta4-3-oxosteroid 5beta-reductase (EC 1.3.1.3)

Orthologs:
* 3-oxo-5-beta-steroid 4-dehydrogenase (AKR1D1, K00251): human AKR1D1

Cross-references:
* RHEA: 46639
